Relations of Homo sapiens PRKG1 in Comparative Toxicogenomics Database, through Pathway Commons
This database curates links between chemicals and genes. Its gene-to-gene pairs are inferred by rule, often only because both genes are linked to the same chemical, so the cited papers may not show a direct effect.

PRKG1 controls expression of NOS2 [PMID 23195829]; THBS1 [PMID 23195829].
PRKG1 has its expression controlled by INS [PMID 28628672]; NOG [PMID 27188386].
PRKG1 is affected by (-)-cotinine [PMID 34009014]; 2,3,7,8-tetrachlorodibenzodioxine [PMID 21296121]; 3,3',5,5'-tetrabromobisphenol A [PMID 35321852]; 3-isobutyl-1-methyl-7H-xanthine [PMID 28628672]; 4,4'-sulfonyldiphenol [PMID 28628672]; 8-(4-chlorophenylthio)-cGMP [PMID 23195829]; Aflatoxin B2 alpha [PMID 30157460]; FR900359 [PMID 37730182]; KT 5823 [PMID 23195829]; N(alpha)-methyl-L-tryptophan [PMID 31054353]; N-methyl-4-phenylpyridinium [PMID 24810058]; Nor-9-carboxy-delta9-THC [PMID 30521419]; O-methyleugenol [PMID 32234424]; Resveratrol [PMID 31116951]; Vanadium [PMID 19000753]; Y-27632 [PMID 23195829]; aflatoxin B1 [PMID 22100608, 27153756, 32234424]; avobenzone [PMID 31016361]; benzo[a]pyrene [PMID 22316170, 27901495]; benzo[a]pyrene diol epoxide I [PMID 20382639]; benzo[e]pyrene [PMID 30157460]; bisphenol A [PMID 28628672, 29275510, 30951980, 31601247]; bisphenol F [PMID 28628672]; calyculin a [PMID 23195829]; crocidolite asbestos [PMID 29523930].
PRKG1 is affected by dexamethasone [PMID 28628672]; dorsomorphin [PMID 27188386]; doxorubicin [PMID 29803840]; ellagic acid [PMID 12002526]; fulvestrant [PMID 31601247]; geldanamycin [PMID 26705709]; hydralazine [PMID 17183730]; indometacin [PMID 28628672]; lificiguat [PMID 11602670]; methapyrilene [PMID 30157460]; methylmercury chloride [PMID 28001369]; nickel atom [PMID 24768652, 25583101]; okadaic acid [PMID 23195829]; phenylmercury acetate [PMID 26272509, 27188386]; picoxystrobin [PMID 33512557]; polychlorobiphenyl [PMID 21334430]; rotenone [PMID 33512557]; silicon dioxide [PMID 23806026]; sodium arsenite [PMID 27774770]; sulindac sulfone [PMID 11602670, 16731751]; testosterone enanthate [PMID 17440010]; trichostatin A [PMID 27188386]; triclosan [PMID 30510588]; valproic acid [PMID 17183730, 23179753, 27188386]; vorinostat [PMID 27188386].
PRKG1 is in a complex with ARHGEF17.